5-O--1-Carboxyvinyl-3-phosphoshikimate (cpd00932) in ModelSEED biochemistry

formula C10H9O10P, charge -4, mass 321.0; SMILES C=C(O[C@@H]1CC(C(=O)[O-])=C[C@@H](OP(=O)([O-])[O-])[C@H]1O)C(=O)[O-]; InChIKey QUTYKIXIUDQOLK-PRJMDXOYSA-J

Synonyms: (3R,4S,5R)-5-[(1-carboxylatoethenyl)oxy]-4-hydroxy-3-(phosphonatooxy)cyclohex-1-ene-1-carboxylate; 3-enolpyruvyl-shikimate 5-phosphate; 3-enolpyruvyl-shikimate-5-P; 3-enolpyruvyl-shikimate-5-phosphate; 5-O-(1-Carboxyvinyl)-3-phosphoshikimate; 5-O-(1-carboxyvinyl)-3-phosphoshikimate; 5-enolpyruvoyl-shikimate 3-phosphate; 5-enolpyruvyl shikimate-3-phosphate

KEGG C01269; MetaCyc 3-ENOLPYRUVYL-SHIKIMATE-5P; ChEBI 57701; BiGG 3psme

Formed in:
- Phosphoenolpyruvate + 3-phosphoshikimate <=> Phosphate + 5-O--1-Carboxyvinyl-3-phosphoshikimate (rxn02476, EC 2.5.1.19)
- 5-O--1-Carboxyvinyl-3-phosphoshikimate [inside] <=> 5-O--1-Carboxyvinyl-3-phosphoshikimate [outside] (rxn32664)
Consumed in:
- 5-O--1-Carboxyvinyl-3-phosphoshikimate => Phosphate + Chorismate (rxn01255, EC 4.2.3.5)